Pathway figure: P38 signalling cascade (adapted from http://www.sabiosciences.com/)
Paper: The Role of MAPK in Drug-Induced Kidney Injury. Hilary Cassidy, et al. J Signal Transduct. 2012;2012:463617. PMC3317229, F4
Text mining of the figure suggests these Homo sapiens genes: CD14, SRC, OSM, MAPKAPK2, MAPKAPK3, JUNB, MAX, JUND

Caption: The p38 signalling cascade (adapted from http://www.sabiosciences.com/). RNA-binding proteins mediate regulation of cytokine mRNA stability through p38/MK2 signalling. LPS activates p38 MAPK signalling in a variety of cells, leading to transcriptional activation of cytokine genes or enhanced mRNA stability and translation (highlighted areas). The fate of adenine- and uridine- (AU-) rich elements (ARE) mRNA is dependent on the presence of destabilizing and stabilizing mRNA-binding proteins. p38 MAPK activates MK2 in the nucleus, allowing for MK2 translocation to the cytoplasm. MK2 subsequently phosphorylates destabilizing mRNA-binding proteins such as TTP. This action prevents TTP from interacting with ARE cytokines. Simultaneously, activation of the p38 MAPK pathway results in translocation of HuR, a stabilizing RNA-binding protein, from the nucleus to the cytoplasm. Thus, upon p38/MK2 activation and phosphorylation of TTP, cytokine mRNA stability is enhanced, because TTP is no longer dictating mRNA triage and exonuclease decay.
